MNXR97100: Diacylglycerol kinase (n-C18:1)

Reaction: 1,2-Diacyl-sn-glycerol (dioctadec-11-enoyl, n-C18:1) (MNXM3775) + ATP (MNXM3) = ADP (MNXM40333) + 1,2-dioctadec-11-enoyl-sn-glycerol 3-phosphate (MNXM90511)
Mass and charge balanced.
EC numbers: 2.7.1.107 (diacylglycerol kinase (ATP))

The same reaction in each source database:
- BiGG DAGK181 (Diacylglycerol kinase (n-C18:1)): ADP C10H12N5O10P2 + H+ + 1,2-dioctadec-11-enoyl-sn-glycerol 3-phosphate = 1,2-Diacyl-sn-glycerol (dioctadec-11-enoyl, n-C18:1) + ATP C10H12N5O13P3
- ModelSEED rxn08300 (diacylglycerol kinase (n-C18:1); DAGK181): ATP + 1,2-Diacyl-sn-glycerol dioctadec-11-enoyl = ADP + 1,2-dioctadec-11-enoyl-sn-glycerol 3-phosphate
- VMH DAGK181: ATP + 1,2-Diacyl-sn-glycerol (dioctadec-11-enoyl, n-C18:1) => h + ADP + 1,2-dioctadec-11-enoyl-sn-glycerol 3-phosphate
